Pathway: fatty acid metabolism
Organism: Candida maltosa (Yeast)

Class: Lipid metabolism

Member: Oleate-induced peroxisomal protein POX18, gene POX18, UniProt Q00680
  Location: Peroxisome
  Function: Is involved in beta-oxidation of long-chain fatty acids. Its exact function is unknown, but possesses a non-specific lipid-transfer activity, despite the absence of a cysteine residue thought to be essential for the activity of its mammalian counterparts.
